RHEA:73459: protochlorophyllide a + 4 reduced [2Fe-2S]-[ferredoxin] + 2 O2 + 5 H(+) = protochlorophyllide b + 4 oxidized [2Fe-2S]-[ferredoxin] + 3 H2O

Left side:
- protochlorophyllide a [protochlorophyllide(2−)]: CHEBI:83350; formula C35H30MgN4O5, charge -2; SMILES C=Cc1c(C)c2n3c1=CC1=[N+]4C(=Cc5c(C)c6c7n5[Mg-2]34[N+]3=C(C=2)C(C)=C(CCC(=O)[O-])C3=C7[C-](C(=O)OC)C6=O)C(CC)=C1C
- 4 x reduced [2Fe-2S]-[ferredoxin]: GENERIC:10001; reactive part [2Fe-2S](1+) (CHEBI:33738)
- 2 x O2 [dioxygen]: CHEBI:15379; formula O2, charge 0; SMILES O=O
- 5 x H(+) [hydron]: CHEBI:15378; formula H, charge 1; SMILES [H+]
Right side:
- protochlorophyllide b [protochlorophyllide b(1−)]: CHEBI:192818; formula C35H29MgN4O6, charge -1; SMILES C=Cc1c(C)c2n3c1=CC1=[N+]4C(=Cc5c(C)c6c7n5[Mg-2]34[N+]3=C(C=2)C(C)=C(CCC(=O)[O-])C3=C7C(C(=O)OC)C6=O)C(CC)=C1C=O
- 4 x oxidized [2Fe-2S]-[ferredoxin]: GENERIC:10000; reactive part [2Fe-2S](2+) (CHEBI:33737)
- 3 x H2O [water]: CHEBI:15377; formula H2O, charge 0; SMILES O
Reaction SMILES (left to right): C=CC1=C(C)/C2=C/C3=[N+]4C(=C5C6=C(C(=O)[C-]5C(=O)OC)/C(C)=C5/C=C7/C(CC)=C(C)C8=[N+]7[Mg-2]4(N65)N2/C1=C\8)C(CCC(=O)[O-])=C3C.S1[Fe]S[Fe+]1.S1[Fe]S[Fe+]1.S1[Fe]S[Fe+]1.S1[Fe]S[Fe+]1.O=O.O=O.[H+].[H+].[H+].[H+].[H+]>>C=CC1=C(C)/C2=C/C3=[N+]4C(=C5C6=C(C(=O)C5C(=O)OC)/C(C)=C5/C=C7/C(CC)=C(C=O)C8=[N+]7[Mg-2]4(N65)N2/C1=C\8)C(CCC(=O)[O-])=C3C.S1[Fe+]S[Fe+]1.S1[Fe+]S[Fe+]1.S1[Fe+]S[Fe+]1.S1[Fe+]S[Fe+]1.[H]O[H].[H]O[H].[H]O[H]
Status: approved, chemically balanced.

Enzymes curated in Swiss-Prot (1 proteins, 1 organisms):
- Arabidopsis thaliana (Mouse-ear cress): PTC52, Protochlorophyllide-dependent translocon component 52, chloroplastic (Q8W496; physiological direction left-to-right; experimental; PMID:18349143)

Literature: PMID:25139498, PMID:18349143
